Text mining of the figure suggests these Homo sapiens genes: GSDME, CD4, LPO, GPX4

Caption: Schematic illustration of the synthesis, antitumor mechanism, and immune activation of AMO. The nanomaterial is prepared via a rapid solvothermal method and, upon cellular internalization, depletes glutathione (GSH) and catalyzes H₂O₂ decomposition to generate reactive oxygen species (ROS), concurrently releasing molybdate ions (MoO₄²⁻). These actions collectively induce immunogenic cell death and activate the cGAS-STING signaling pathway, initiating a potent antitumor immune response
Paper: Leveraging the crosstalk between cGAS-STING and pyroptosis by nanomedicine to enhance antitumor immunity. Yumin Wang, et al. J Nanobiotechnology. 2026;24(NA). PMC13227771, F25
Pathway figure: The synthesis, antitumor mechanism, and immune activation of AMO
